Possible Homo sapiens genes, matched automatically to the figure's text: CAD, TLR4, TAAR8, TAAR9, FFAR3, FFAR2, SNAI1, SMAD2, MMP9, LATS1, ACSS2, YAP1, CDH1
Possible Mus musculus genes, matched automatically to the figure's text: Cad, Taar9, Ffar3, Ffar2, Snai1, Smad2, Mmp9, Lats1, Acss2, Yap1, Cdh1

Caption: Representation of the metabolites and related pathways involved in the Epithelial-Mesenchymal transition (EMT) process in cancer. Lipopolysaccharide (LPS) has been shown to promote EMT through the upregulation of transforming growth factor beta-1 (TGFβ-1) and Mothers Against Decapentaplegic Homolog 2/3 (Smad2/3) [] as well through the increased expression of Toll Like Receptor 4 (TLR4) and NF-KB [] in biliary epithelial cells. Conversely, Cadaverine (CAD) can inhibit EMT in breast cancer cell lines through the activation of trace amino acid receptors 8 and 9 (TAAR8/9) modulating the expression of metalloproteinase 9 (MMP9) []. In breast cancer cell lines, inhibition of EMT can be carried out through the metabolic pathway of short chain fatty acids (SCFAs) that activates Free Fatty Acid Receptor 2 (FFAR2), leading to inhibition of the Hippo-Yap pathway and increased expression of adhesion protein E-cadherin, and FFAR3, resulting in mitogen-activated protein kinase (MAPK) signaling inhibition []. Finally, acetate can promote EMT by increasing the expression of the zinc finger protein Snail Family Transcriptional Repressor 1 (SNAI1) and Acyl-CoA Synthetase Short Chain Family Member 2 (ACSS2) in renal carcinoma cells under glucose limitation [].
Paper: Microbiota-Derived Metabolites in Tumor Progression and Metastasis. Tania Rossi, et al. Int J Mol Sci. 2020 Aug;21(16):5786. PMC7460823, F1
Pathway figure: Representation of the metabolites and related pathways involved in the Epithelial-Mesenchymal transition (EMT) process in cancer
